Key metabolic pathway components and targets for nanomedicine-based targeting (rectangles represent components, rounded rectangles represent enzymes, and dashed lines and multiple arrows indicate omitted multistep reactions)
Nanomedicines Targeting Metabolic Pathways in the Tumor Microenvironment: Future Perspectives and the Role of AI. Shuai Fan, et al. Metabolites. 2025 Mar;15(3). PMC11943624, F3

The key metabolic pathway components and targets for nanomedicine-based targeting (rectangles represent components, rounded rectangles represent enzymes, and dashed lines and multiple arrows indicate omitted multistep reactions). The primary mechanisms of action of nanomedicines currently include blocking the intake of substances, depleting critical components, and targeting rate-limiting or key catalytic enzymes within metabolic pathways. GLUT1 (Glucose Transporter 1), GLUT3 (Glucose Transporter 3), MCT1 (Monocarboxylate Transporter 1), MCT4 (Monocarboxylate Transporter 4), ASCT2 (Ascitic Amino Acid Transporter 2), NPC1L1 (Niemann-Pick C1-Like 1), HK1 (Hexokinase 1), HK2 (Hexokinase 2), G6P (Glucose-6-Phosphate), F6P (Fructose-6-Phosphate), PKM1 (Pyruvate Kinase M1), PKM2 (Pyruvate Kinase M2), LDHA (Lactate Dehydrogenase A),α-KG (Alpha-Ketoglutarate), GLS1 (Glutaminase 1), CAD (Carbamoyl Phosphate Synthetase 2), DHO (Dihydroorotate), DHODH (Dihydroorotate Dehydrogenase), GLUD (Glutamate Dehydrogenase), RNR (Ribonucleotide Reductase), TS (Thymidylate Synthase), DHF (Dihydrofolate), THF (Tetrahydrofolate), DHFR (Dihydrofolate Reductase), 5,10-MTHF (5,10-Methylenetetrahydrofolate), GAR (Glycinamide Ribonucleotide), GART (Glycinamide Ribonucleotide Transformylase), AICAR (Aminoimidazole Carboxamide Ribotide), ATIC (Aminoimidazole-4-carboxamide ribonucleotide transformylase/IMP cyclohydrolase), FAICAR (Formyl-Aminoimidazole Carboxamide Ribotide), IMP (Inosine Monophosphate), IMPDH1/2 (Inosine Monophosphate Dehydrogenase 1/2), XMP (Xanthosine Monophosphate), CD36 (Cluster of Differentiation 36), LCFAs (Long-Chain Fatty Acids), CAT2 (Cationic Amino Acid Transporter 2), HMGCR (3-Hydroxy-3-Methylglutaryl-CoA Reductase), ACL (ATP-Citrate Lyase), ACC (Acetyl-CoA Carboxylase), FAS (Fatty Acid Synthase), IDO1 (Indoleamine 2,3-Dioxygenase 1), CPT1 (carnitine palmitoyltransferase 1). Created with Biorender.com (accessed on 24 February 2025)

Automatic matches of the figure's words to Homo sapiens gene names (unchecked): NPC1L1, LDHA, CAD, DHFR, DHODH, CD36, FAS, HMGCR, IMPDH1, IMPDH2, GART, ATIC
